A drug

Properties:
- Formula: C16H16N2O3S
- Exact mass: 316.0882
- Mol weight: 316.38

Efficacy:
- Gout suppressant, Uric acid biosynthesis inhibitor, Xanthine oxidase inhibitor

Diseases:
- Gout

Targets:
- XDH

Pathways of the targets:
- Purine metabolism (hsa00230)
- Peroxisome (hsa04146)

Class:
- Cardiovascular agent
- DG01503  Xanthine dehydrogenase inhibitor
- Musculo-skeletal system agent
- DG03130  Xanthin oxidase inhibitor

Name of this drug: Febuxostat (JP19/USAN/INN)
KEGG drug D01206
Also called: Uloric (TN); Feburic (TN)

Classification:
- Anatomical Therapeutic Chemical (ATC) classification > M MUSCULO-SKELETAL SYSTEM > M04 ANTIGOUT PREPARATIONS > M04A ANTIGOUT PREPARATIONS > M04AA Preparations inhibiting uric acid production > M04AA03 Febuxostat
- USP drug classification > Antigout Agents > Febuxostat
- Therapeutic category of drugs in Japan > 3  Agents affecting metabolism > 39  Other agents affecting metabolism > 394  Gout preparations > 3949  Others
- Drug groups > Cardiovascular agent > DG01503  Xanthine dehydrogenase inhibitor > DG02878  Febuxostat
- Drug groups > Musculo-skeletal system agent > DG03130  Xanthin oxidase inhibitor > DG02878  Febuxostat
- Target-based classification of drugs > Enzymes > Oxidoreductases (EC1) > Xanthine dehydrogenase/oxidase > XDH
- Drugs listed in the Japanese Pharmacopoeia > Chemicals
- New drug approvals in the USA [br08319.html] > New molecular entities and new therapeutic biological products
- New drug approvals in Europe [br08329.html] > European public assessment reports (EPAR) authorised medicine
- New drug approvals in Japan [br08318.html] > Drugs with new active ingredients
- New drug approvals in the USA, Europe and Japan [br08328.html] > Approval dates by FDA, EMA and PMDA

Comment:
- Management of hyperuricemia in patients with gout
- Therapeutic category: 3949
- ATC code: M04AA03
- Chemical structure group: DG02878
- Product (DG02878): D01206<JP/US> D11081<JP/US>

Cross-references:
- CAS: 144060-53-7
- PubChem: 7848269
- ChEBI: 31596
- PDB-CCD: TEI[PDBj]
- LigandBox: D01206
